Transcription factor: IRF6 (interferon regulatory factor 6)
Species: Homo sapiens
Database: TRRUST v2
Content: regulatory links found by sentence-based text mining and checked by hand

Targets, direction not stated (1):
- NR1H4 (nuclear receptor subfamily 1 group H member 4): PMID 12525500
